Fli1: innate immunity interactions
Curated in InnateDB. Organism: Mus musculus.

- Fli1 physically associates with Trac enhancer (physical association; Trac DNA). chromatin immunoprecipitation assay, thymocyte, PMID 19596981